2 reactions in ModelSEED biochemistry, ordered through shared intermediates.

1. glycerophosphocholine acyltransferase (rxn41917): Glycerophosphocholine + ACYL-COA <=> CoA + 2-Lysophosphatidylcholines
2. acyl-CoA:1-acyl-glycero-3-phosphocholine transacylase (rxn17471): 2-Lysophosphatidylcholines + ACYL-COA <=> CoA + Lecithin. EC 2.3.1.23

Name of this MetaCyc pathway: phosphatidylcholine biosynthesis VII
Classes: Phosphatidylcholine Biosynthesis; Phospholipid Biosynthesis; Fatty Acid and Lipid Biosynthesis